Cyclin
Organism: Homo sapiens
Source: UniProt keyword, keyword

Members (32):
- CABLES1, CABLES2, CCNA1, CCNA2, CCNB1, CCNB2, CCNB3, CCNC, CCND1, CCND2, CCND3, CCNE1, CCNE2, CCNF, CCNG1, CCNG2, CCNH, CCNI, CCNI2, CCNJ, CCNJL, CCNK, CCNL1, CCNL2, CCNO, CCNQ, CCNT1, CCNT2, CCNY, CCNYL1, CCNYL2, CCNYL3